N,N-dimethylformamidase
Rhea reaction RHEA:19517

Enzyme classification: EC 3.5.1.56, N,N-dimethylformamidase
Equation: N,N-dimethylformamide + H2O = dimethylamine + formate
Left side:
- N,N-dimethylformamide: CHEBI:17741; formula C3H7NO, charge 0; SMILES CN(C)C=O
- H2O [water]: CHEBI:15377; formula H2O, charge 0; SMILES O
Right side:
- dimethylamine [dimethylaminium]: CHEBI:58040; formula C2H8N, charge 1; SMILES C[NH2+]C
- formate: CHEBI:15740; formula CHO2, charge -1; SMILES O=C[O-]
Reaction SMILES (left to right): [H]C(=O)N(C)C.[H]O[H]>>C[NH2+]C.[H]C(=O)[O-]
Status: approved, chemically balanced.
Gene Ontology function: GO:0050116 N,N-dimethylformamidase activity
Cross-references: MetaCyc NN-DIMETHYLFORMAMIDASE-RXN; KEGG R02509
Comment: "Purification and characterization of N,N-dimethylformamidase from Alcaligenes sp. KUFA-1." Hasegawa Y., Matsuo M., Sigemoto Y., Sakai T., Tokuyama T. J. Ferment. Bioeng. 63:2091-2096(1999)

Enzymes curated in Swiss-Prot (4 proteins, 2 organisms):
- Alcaligenes sp: dmfA2, N,N-dimethylformamidase beta subunit (Q9LCC0; experimental; PMID:10664842); dmfA1, N,N-dimethylformamidase alpha subunit (Q9LCC1; experimental; PMID:10664842)
- Paracoccus aminophilus: dmfA2, N,N-dimethylformamidase beta subunit (C9DQ21; by similarity); dmfA1, N,N-dimethylformamidase alpha subunit (C9DQ22; by similarity)

Literature: PMID:3732281, PMID:10664842
